Candidate Homo sapiens genes, from OCR of the figure and alias matching: MYD88, NLRP3, NOD1, IL1B, AIM2

Caption: Inflammasome Activation Mechanisms during Bacterial Sexually Transmitted Infections (STIs). Activation of the NLRP3 inflammasome occurs through the ligation of various pattern recognition receptors (PRRs). Chlamydia is taken up in a vacuole known as an inclusion, where activity of the Chlamydia type III secretion system triggers the NLRP3 inflammasome. Neisseria releases membrane lipooligosaccharide, which has been suggested to activate the NLRP3 inflammasome through a cathepsin-B-dependent pathway. Treponema surface proteins TpF1 and Td92 activate the NLRP3 inflammasome dependent on K+ efflux. Since our understanding of inflammasomes and their activation mechanisms is incomplete in bacterial STIs, other mechanisms may also be involved. It is also unclear whether the same mechanisms are important in vivo.
Paper: Integrating Inflammasome Signaling in Sexually Transmitted Infections. Christopher Lupfer, et al. Trends Immunol. 2016 Oct;37(10):703-714. PMC5086000, F1
Pathway figure: Inflammasome Activation Mechanisms during Bacterial Sexually Transmitted Infections (STIs)
